Organism: Brassica oleracea (Wild cabbage)

Sub-pathway: CDP-diacylglycerol from sn-glycerol 3-phosphate
Step 2 of 3: 1-acyl-sn-glycerol-3-phosphate acyltransferase 2, gene LPAT2, UniProt Q6IWY1, EC 2.3.1.51
  a 1-acyl-sn-glycero-3-phosphate + an acyl-CoA = a 1,2-diacyl-sn-glycero-3-phosphate + CoA [RHEA:19709]
  Location: Endoplasmic reticulum membrane; Multi-pass membrane protein
  Function: Converts lysophosphatidic acid (LPA) into phosphatidic acid by incorporating acyl moiety at the 2 position.

Pathway: CDP-diacylglycerol biosynthesis (phospholipid metabolism) in Brassica oleracea (Wild cabbage).
